Mercuric Chloride
Chelon saliens, Comparative Toxicogenomics Database, MeSH D008627

Mercuric Chloride results in decreased activity of protein:
- POR (PMID 17113746)
